calcein AM
Homo sapiens, Comparative Toxicogenomics Database, MeSH C085925

Calcein AM results in increased activity of protein mutant form:
- ABCB1 (PMID 12711602)

Interactions in context:
- 2-methoxy-N-(3-(4-((3-methyl-4-((6-methyl-3-pyridinyl)oxy)phenyl)amino)-6-quinazolinyl)-2-propenyl)acetamide inhibits the reaction [ABCB1 protein results in increased transport of calcein AM] (PMID 19223659)
- ABCB1 protein affects the export of calcein AM (PMID 10617675)
- ABCB1 protein affects the reaction [Mifepristone results in decreased transport of calcein AM] (PMID 30217652)
- ABCB1 protein affects the reaction [zosuquidar trihydrochloride results in decreased transport of calcein AM] (PMID 30217652)
- ABCB1 protein results in increased export of calcein AM (PMID 29174985)
- ABCB1 protein results in increased secretion of calcein AM (PMID 16121039)
- ABCB1 protein results in increased transport of calcein AM (PMID 15616150, 19223659, 21321059)
- Atorvastatin analog inhibits the reaction [ABCB1 protein results in increased transport of calcein AM] (PMID 15616150)
- chlorpyrifos-methyl affects the reaction [ABCB1 protein results in increased transport of calcein AM] (PMID 21783720)
- Cyclosporine inhibits the reaction [ABCB1 protein affects the export of calcein AM] (PMID 10617675)
- deoxynivalenol inhibits the reaction [valspodar inhibits the reaction [ABCB1 protein results in increased export of calcein AM]] (PMID 29174985)
- Diazinon inhibits the reaction [ABCB1 protein results in increased transport of calcein AM] (PMID 21783720)
- Diazinon promotes the reaction [Endosulfan inhibits the reaction [ABCB1 protein results in increased transport of calcein AM]] (PMID 21783720)
- Diazinon promotes the reaction [phosalone inhibits the reaction [ABCB1 protein results in increased transport of calcein AM]] (PMID 21783720)
- Diazinon promotes the reaction [propiconazole inhibits the reaction [ABCB1 protein results in increased transport of calcein AM]] (PMID 21783720)
- Diazinon promotes the reaction [Verapamil inhibits the reaction [ABCB1 protein results in increased transport of calcein AM]] (PMID 21783720)
- [Endosulfan co-treated with Verapamil] inhibits the reaction [ABCB1 protein results in increased transport of calcein AM] (PMID 21783720)
- Endosulfan inhibits the reaction [ABCB1 protein results in increased transport of calcein AM] (PMID 21783720)
- Endosulfan inhibits the reaction [phosalone inhibits the reaction [ABCB1 protein results in increased transport of calcein AM]] (PMID 21783720)
- Endosulfan promotes the reaction [propiconazole inhibits the reaction [ABCB1 protein results in increased transport of calcein AM]] (PMID 21783720)
- fenoxycarb inhibits the reaction [ABCB1 protein results in increased transport of calcein AM] (PMID 21783720)
- fenvalerate inhibits the reaction [ABCB1 protein results in increased transport of calcein AM] (PMID 21783720)
- Lovastatin analog inhibits the reaction [ABCB1 protein results in increased transport of calcein AM] (PMID 15616150)
- [phosalone co-treated with Verapamil] inhibits the reaction [ABCB1 protein results in increased transport of calcein AM] (PMID 21783720)
- phosalone inhibits the reaction [ABCB1 protein results in increased transport of calcein AM] (PMID 21783720)
- phosalone inhibits the reaction [Endosulfan inhibits the reaction [ABCB1 protein results in increased transport of calcein AM]] (PMID 21783720)
- phosalone inhibits the reaction [propiconazole inhibits the reaction [ABCB1 protein results in increased transport of calcein AM]] (PMID 21783720)
- [pinostrobin results in decreased activity of ABCB1 protein] which results in decreased export of calcein AM (PMID 37259354)
- propiconazole inhibits the reaction [ABCB1 protein results in increased transport of calcein AM] (PMID 21783720)
- propiconazole inhibits the reaction [phosalone inhibits the reaction [ABCB1 protein results in increased transport of calcein AM]] (PMID 21783720)
- propiconazole promotes the reaction [Endosulfan inhibits the reaction [ABCB1 protein results in increased transport of calcein AM]] (PMID 21783720)
- propiconazole promotes the reaction [Verapamil inhibits the reaction [ABCB1 protein results in increased transport of calcein AM]] (PMID 21783720)
- Reserpine inhibits the reaction [ABCB1 protein affects the export of calcein AM] (PMID 10617675)
- Simvastatin analog inhibits the reaction [ABCB1 protein results in increased transport of calcein AM] (PMID 15616150)
- sodium arsenite promotes the reaction [ABCB1 protein results in increased secretion of calcein AM] (PMID 16121039)
- spinosad inhibits the reaction [ABCB1 protein results in increased transport of calcein AM] (PMID 21321059)
- [tectochrysin results in decreased activity of ABCB1 protein] which results in decreased export of calcein AM (PMID 37259354)
- valspodar inhibits the reaction [ABCB1 protein results in increased export of calcein AM] (PMID 29174985)
- [Verapamil binds to and results in decreased activity of ABCB1 protein] inhibits the reaction [sodium arsenite promotes the reaction [ABCB1 protein results in increased secretion of calcein AM]] (PMID 16121039)
- Verapamil inhibits the reaction [ABCB1 protein results in increased export of calcein AM] (PMID 29174985)
- Verapamil inhibits the reaction [ABCB1 protein results in increased transport of calcein AM] (PMID 21783720)
- Verapamil promotes the reaction [propiconazole inhibits the reaction [ABCB1 protein results in increased transport of calcein AM]] (PMID 21783720)
- [Verapamil results in decreased activity of ABCB1 protein] which results in decreased export of calcein AM (PMID 37259354)
- [ABCC1 protein results in increased susceptibility to Silver Nitrate] which results in decreased export of calcein AM (PMID 27376922)
- [ABCC1 protein results in increased susceptibility to Silver] which results in decreased export of calcein AM (PMID 27376922)
- ABCC1 protein results in increased transport of calcein AM (PMID 19647055)
- [MLN 8237 results in decreased activity of ABCC1 protein] which results in decreased export of calcein AM (PMID 34896433)
- [MYC protein results in increased expression of ABCC1 protein] which results in increased export of calcein AM (PMID 19239227)
- verlukast inhibits the reaction [ABCC1 protein results in increased transport of calcein AM] (PMID 19647055)
- [verlukast results in decreased activity of ABCC1 protein] which results in decreased export of calcein AM (PMID 34896433)
- zearalenol metabolite inhibits the reaction [ABCC1 protein results in increased transport of calcein AM] (PMID 19647055)
- Zearalenone inhibits the reaction [ABCC1 protein results in increased transport of calcein AM] (PMID 19647055)
- ABCC2 protein affects the transport of calcein AM (PMID 15210835)
- ABCC2 protein results in increased export of calcein AM (PMID 19952419)
- ABCC2 protein results in increased transport of calcein AM (PMID 15616150, 19647055)
- Atorvastatin analog inhibits the reaction [ABCC2 protein results in increased transport of calcein AM] (PMID 15616150)
- Lovastatin analog inhibits the reaction [ABCC2 protein results in increased transport of calcein AM] (PMID 15616150)
- montelukast inhibits the reaction [ABCC2 protein results in increased export of calcein AM] (PMID 19952419)
- [MYC protein results in increased expression of ABCC2 protein] which results in increased export of calcein AM (PMID 19239227)
- Simvastatin analog inhibits the reaction [ABCC2 protein results in increased transport of calcein AM] (PMID 15616150)
- verlukast inhibits the reaction [ABCC2 protein results in increased export of calcein AM] (PMID 19952419)
- verlukast inhibits the reaction [ABCC2 protein results in increased transport of calcein AM] (PMID 19647055)
- zearalenol inhibits the reaction [ABCC2 protein results in increased transport of calcein AM] (PMID 19647055)
- Zearalenone inhibits the reaction [ABCC2 protein results in increased transport of calcein AM] (PMID 19647055)
- ABCC3 protein affects the transport of calcein AM (PMID 15979871)
- ABCC3 protein results in increased transport of calcein AM (PMID 19647055)
- Dexamethasone promotes the reaction [ABCC3 protein affects the transport of calcein AM] (PMID 15979871)
- Glutathione promotes the reaction [ABCC3 protein affects the transport of calcein AM] (PMID 15210835)
- Hydrocortisone promotes the reaction [ABCC3 protein affects the transport of calcein AM] (PMID 15979871)
- Prednisone promotes the reaction [ABCC3 protein affects the transport of calcein AM] (PMID 15979871)
- verlukast inhibits the reaction [ABCC3 protein results in increased transport of calcein AM] (PMID 19647055)
- zearalenol inhibits the reaction [ABCC3 protein results in increased transport of calcein AM] (PMID 19647055)
- Zearalenone inhibits the reaction [ABCC3 protein results in increased transport of calcein AM] (PMID 19647055)
- Glutathione promotes the reaction [ABCC4 protein affects the transport of calcein AM] (PMID 15210835)
- Glutathione promotes the reaction [ABCC6 protein affects the transport of calcein AM] (PMID 15210835)

Effects on cell and tissue processes:
- Cilastatin inhibits the reaction [[Vancomycin results in decreased export across plasma membrane] which results in decreased export of calcein AM], in Kidney Tubules, Proximal, Cell Line, Transformed (PMID 28549670)
- Dexamethasone inhibits the reaction [[Vancomycin results in decreased export across plasma membrane] which results in increased export of calcein AM], in Kidney Tubules, Proximal, Cell Line, Transformed (PMID 28549670)
- [Vancomycin results in decreased export across plasma membrane] which results in decreased export of calcein AM, in Kidney Tubules, Proximal, Cell Line, Transformed (PMID 28549670)
- [Verapamil results in decreased export across plasma membrane] which results in decreased export of calcein AM, in Kidney Tubules, Proximal, Cell Line, Transformed (PMID 28549670)
- [Doxorubicin affects xenobiotic transmembrane transport] which affects the export of calcein AM, in A549 Cells (PMID 35218280)
- epigallocatechin gallate affects the reaction [[Doxorubicin affects xenobiotic transmembrane transport] which affects the export of calcein AM], in A549 Cells (PMID 35218280)
